MNXR197043: 3beta,22alpha-dihydroxysteroid 3-dehydrogenase

Reaction: (22S)-22-hydroxycampest-4-en-3-one + an oxidized flavin + 2 H2O = (22S)-22-hydroxycampesterol + a reduced flavin + O2
Not balanced or not checked.
Compounds:
- (22S)-22-hydroxycampest-4-en-3-one (MNXM1371528; chebi:72330), C28H46O2, charge 0, SMILES CC(C)[C@H](C)C[C@H](O)[C@@H](C)[C@H]1CC[C@H]2[C@@H]3CCC4=CC(=O)CC[C@]4(C)[C@H]3CC[C@]12C
- an oxidized flavin (MNXM729100; chebi:60531), C12H8N4O2*, charge -1, SMILES [*]N1C2=CC(C)=C(C)C=C2N=C2C(=O)[N-]C(=O)N=C21
- H2O (WATER; mnx:WATER), H2O, charge 0, SMILES [H]O[H]
- (22S)-22-hydroxycampesterol (MNXM1371627; chebi:72331), C28H48O2, charge 0, SMILES CC(C)[C@H](C)C[C@H](O)[C@@H](C)[C@H]1CC[C@H]2[C@@H]3CC=C4C[C@@H](O)CC[C@]4(C)[C@H]3CC[C@]12C
- a reduced flavin (MNXM728238; chebi:62787), C12H11N4O2*, charge 0, SMILES [*]N1C2=CC(C)=C(C)C=C2NC2=C1NC(=O)NC2=O
- O2 (MNXM735438; chebi:15379), O2, charge 0, SMILES O=O
EC numbers: 1.14.19.79 (3beta,22alpha-dihydroxysteroid 3-dehydrogenase)

The same reaction in each source database:
- MetaCyc RXN-4226: (22S)-22-hydroxycampesterol + dioxygen + a reduced [NADPH-hemoprotein reductase] => (22S)-22-hydroxy-campest-4-en-3-one + 2 H2O + an oxidized [NADPH-hemoprotein reductase]
